Organism: Alcanivorax borkumensis (strain ATCC 700651 / DSM 11573 / NCIMB 13689 / SK2)

Sub-pathway: L-arginine from L-ornithine and carbamoyl phosphate
Step 2 of 3: Argininosuccinate synthase, gene argG (ABO_0725), UniProt Q0VRM5, EC 6.3.4.5
  L-citrulline + L-aspartate + ATP = 2-(N(omega)-L-arginino)succinate + AMP + diphosphate + H(+) [RHEA:10932]
  Location: Cytoplasm
  Evidence for the pathway: by sequence model
Step 3 of 3: Argininosuccinate lyase, gene argH (ABO_2325), UniProt Q0VM25, EC 4.3.2.1
  2-(N(omega)-L-arginino)succinate = fumarate + L-arginine [RHEA:24020]
  Location: Cytoplasm
  Evidence for the pathway: by sequence model

Sub-pathway: N(2)-acetyl-L-ornithine from L-glutamate
Step 2 of 4: Acetylglutamate kinase, gene argB (ABO_0210), UniProt Q0VT62, EC 2.7.2.8
  N-acetyl-L-glutamate + ATP = N-acetyl-L-glutamyl 5-phosphate + ADP [RHEA:14629]
  Location: Cytoplasm
  Function: Catalyzes the ATP-dependent phosphorylation of N-acetyl-L-glutamate.
  Evidence for the pathway: by sequence model

Pathway: L-arginine biosynthesis (amino-acid biosynthesis) in Alcanivorax borkumensis (strain ATCC 700651 / DSM 11573 / NCIMB 13689 / SK2).
